Pathway: adenosylcobalamin biosynthesis
Organism: Archaeoglobus fulgidus (strain ATCC 49558 / DSM 4304 / JCM 9628 / NBRC 100126 / VC-16)

Class: Cofactor biosynthesis

Member: Putative cobalt transport protein CbiM, gene cbiM (AF_0728), UniProt O29530
  Location: Cell membrane; Multi-pass membrane protein
  Function: Part of the energy-coupling factor (ECF) transporter complex CbiMNOQ involved in cobalt import.
  Evidence for the pathway: by sequence model
Member: Cobalt transport protein CbiN, gene cbiN (AF_0729), UniProt O29529
  Location: Cell membrane; Multi-pass membrane protein
  Function: Part of the energy-coupling factor (ECF) transporter complex CbiMNOQ involved in cobalt import.
  Evidence for the pathway: by sequence model
Member: Probable cobalamin biosynthesis protein CobD, gene cobD (AF_1336), UniProt O28933
  Location: Cell membrane; Multi-pass membrane protein
  Function: Converts cobyric acid to cobinamide by the addition of aminopropanol on the F carboxylic group.
Member: Probable cobyric acid synthase, gene cobQ (AF_1338), UniProt O28931
  Function: Catalyzes amidations at positions B, D, E, and G on adenosylcobyrinic A,C-diamide. NH(2) groups are provided by glutamine, and one molecule of ATP is hydrogenolyzed for each amidation (By similarity).

Sub-pathway: cob(II)yrinate a,c-diamide from sirohydrochlorin (anaerobic route)
Step 1 of 10: Sirohydrochlorin cobaltochelatase, gene cbiX (AF_0721), UniProt O29537, EC 4.99.1.3
  Co-sirohydrochlorin + 2 H(+) = sirohydrochlorin + Co(2+) [RHEA:15893] PMID:16835730
  Function: Catalyzes the insertion of Co(2+) into sirohydrochlorin as part of the anaerobic pathway to cobalamin biosynthesis.
  Evidence for the pathway: curator inference (PMID:16835730)
Step 3 of 10: Cobalamin biosynthesis protein CbiHC, gene cbiHC (AF_0724), UniProt O29534, EC 2.1.1.-, 5.4.99.60
  Co(II)-factor III + S-adenosyl-L-methionine + H(+) = Co(II)-factor IV + S-adenosyl-L-homocysteine [RHEA:45852]
  Co-precorrin-8X = cob(II)yrinate [RHEA:16209]
Step 6 of 10: Cobalt-precorrin-5B C(1)-methyltransferase, gene cbiD (AF_0723), UniProt O29535, EC 2.1.1.195
  Co-precorrin-5B + S-adenosyl-L-methionine = Co-precorrin-6A + S-adenosyl-L-homocysteine [RHEA:26285]
  Function: Catalyzes the methylation of C-1 in cobalt-precorrin-5B to form cobalt-precorrin-6A.
  Evidence for the pathway: by sequence model
Step 8 of 10: Probable cobalt-precorrin-6B C(15)-methyltransferase (decarboxylating), gene cbiT (AF_0732), UniProt O29526, EC 2.1.1.196
  Co-precorrin-6B + S-adenosyl-L-methionine = Co-precorrin-7 + S-adenosyl-L-homocysteine + CO2 [RHEA:36067]
  Function: Catalyzes the methylation of C-15 in cobalt-precorrin-6B followed by the decarboxylation of C-12 to form cobalt-precorrin-7.
  Evidence for the pathway: by sequence model
Step 9 of 10: Cobalamin biosynthesis protein CbiHC, gene cbiHC (AF_0724), UniProt O29534, EC 2.1.1.-, 5.4.99.60
  Co(II)-factor III + S-adenosyl-L-methionine + H(+) = Co(II)-factor IV + S-adenosyl-L-homocysteine [RHEA:45852]
  Co-precorrin-8X = cob(II)yrinate [RHEA:16209]
  Function: Bifunctional enzyme with a methyltransferase domain that catalyzes the ring contraction and methylation of C-17 in cobalt-factor III to form cobalt-factor IV, and an isomerase domain that catalyzes the conversion of cobalt-precorrin-8 to cobyrinate.
Step 10 of 10: Cobyrinate a,c-diamide synthase, gene cbiA (AF_2229), UniProt O28054, EC 6.3.5.11
  cob(II)yrinate + 2 L-glutamine + 2 ATP + 2 H2O = cob(II)yrinate a,c diamide + 2 L-glutamate + 2 ADP + 2 phosphate + 2 H(+) [RHEA:26289]
  Cofactors: Mg(2+)
  Function: Catalyzes the ATP-dependent amidation of the two carboxylate groups at positions a and c of cobyrinate, using either L-glutamine or ammonia as the nitrogen source.
  Evidence for the pathway: by sequence model

Sub-pathway: adenosylcobalamin from cob(II)yrinate a,c-diamide
Step 7 of 7: Adenosylcobinamide-GDP ribazoletransferase, gene cobS1 (AF_0037), UniProt O30198, EC 2.7.8.26
  alpha-ribazole + adenosylcob(III)inamide-GDP = adenosylcob(III)alamin + GMP + H(+) [RHEA:16049]
  alpha-ribazole 5'-phosphate + adenosylcob(III)inamide-GDP = adenosylcob(III)alamin 5'-phosphate + GMP + H(+) [RHEA:23560]
  Cofactors: Mg(2+)
  Location: Cell membrane; Multi-pass membrane protein
  Function: Joins adenosylcobinamide-GDP and alpha-ribazole to generate adenosylcobalamin (Ado-cobalamin). Also synthesizes adenosylcobalamin 5'-phosphate from adenosylcobinamide-GDP and alpha-ribazole 5'-phosphate (By similarity).
Step 7 of 7: Adenosylcobinamide-GDP ribazoletransferase, gene cobS2 (AF_2323), UniProt O27961, EC 2.7.8.26
  alpha-ribazole + adenosylcob(III)inamide-GDP = adenosylcob(III)alamin + GMP + H(+) [RHEA:16049]
  alpha-ribazole 5'-phosphate + adenosylcob(III)inamide-GDP = adenosylcob(III)alamin 5'-phosphate + GMP + H(+) [RHEA:23560]
  Cofactors: Mg(2+)
  Location: Cell membrane; Multi-pass membrane protein
